Pathway figure: Schematic summary of the wheat heading stage regulatory network
Paper: Gene regulatory network and abundant genetic variation play critical roles in heading stage of polyploidy wheat. Chaonan Shi, et al. BMC Plant Biol. 2019;19:6. PMC6318890, F2
Possible Homo sapiens genes, matched automatically to the figure's text: CCR1

Caption: Schematic summary of the wheat heading stage regulatory network. Before vernalization, VRN2 competes with other CCT-domain proteins (like CO2) to interact with NF-Y transcription factors to inhibit the transcription of VRN3. Secondly, TaGRP2 can directly bind to this binding site of VRN1 to prevent transcript accumulation. Thirdly, TaVRT-2 can directly bind to the CArG box of the TaVRN1 promoter in vivo to inhibit its activity, and this inhibition is enhanced by VRN2. Following vernalization, VRN1 transcripts were enhanced by changing the ratio of H3K4me3 to active gene transcription. However, the expression level of VRN2 decreases after vernalization to release VRN3, then they can move from the leaves to the apices via the phloem. In the stem apical meristem, the VRN3 protein then forms a functional protein complex with TaFDL to bind the CArG box domain in the promoter of VRN1 in vitro, leading to transcriptional activation. Meanwhile, phosphorylated VER2 (VER2-P) transfers into the nucleus and then gathers in the shoot tips and young leaves, physically interacting with the RNA-binding protein TaGRP2, which is O-GlcNAc-modified,to decrease the inhibitory action on VRN1 expression. Furthermore, the expression levels of TaVRT2 and VRN2 decrease, and VRN1 gradually accumulates. Finally, the expression level of VRN1 is significantly enhanced to accelerate flowering. VRN-D4, as a duplicated copy of VRN1, expresses in the leaves and accumulates after prolonged exposure to low temperature, and can directly or indirectly influence VRN1 among the three vernalization genes the earliest, but has less effect than Vrn-A1. Long-day (LD) induces the accumulation of physiologically active Pfr (PHYB:PHYC heterodimers and PHYC:PHYC homodimers) and then activates the transcription of PPD1 and circadian clock output genes CO2/TaDH1, and the VRN3 transcript can be promoted by PPD1 and CO2. However, PPD1 is inhibited by WPCL1, which is a flowering negative regulator, but the interaction mechanism of these two genes is unknown. TaGI, which is controlled by the circadian clock under a light/dark cycle, works on the upstream of CO and produces a bulky protein complex with other suspected proteins, binding to the critical region in the CO gene promoter to induce its transcription. Eps genes work throughout wheat growth and development via an unknown pathway, Green arrows represent promotion, red arrows represent inhibition in the signal pathway
